Signalling family: CADM signalling
Organism: Mus musculus
Source: CellChatDB v2

Ligand -> receptor pairs (+ joins subunits):
- Cadm1 -> Cadm1 (cell-cell contact; PMID 24503895)
- Cadm3 -> Cadm3 (cell-cell contact; KEGG: mmu04514)
- Cadm1 -> Nectin3 (cell-cell contact)
- Cadm3 -> Cadm1 (cell-cell contact; PMID 33397712)
- Cadm3 -> Cadm4 (cell-cell contact; PMID 33397712)
- Cadm3 -> Epb41l1 (cell-cell contact)
- Cadm3 -> Nectin3 (cell-cell contact)
- Crtam -> Cadm1 (cell-cell contact; PMID 26694968)

Ligand-side genes: Cadm1 (Cell adhesion molecule 1); Cadm3 (Cell adhesion molecule 3); Crtam (Cytotoxic and regulatory T-cell molecule)
Receptor genes: Cadm1 (Cell adhesion molecule 1); Cadm3 (Cell adhesion molecule 3); Cadm4 (Cell adhesion molecule 4); Epb41l1 (Band 4.1-like protein 1); Nectin3 (Nectin-3)